Organism: Oryctolagus cuniculus
EC: 4.1.2.13
Specific function: Plays a key role in glycolysis and gluconeogenesis. In addition, may also function as scaffolding protein.
Domains: Glycolytic (PF00274)

Reactions:
Dihydroxyacetone phosphate + D-Erythrose 4-phosphate = Sedoheptulose 1,7-bisphosphate (experimental data; R01829)
Dihydroxyacetone phosphate + Glyceraldehyde 3-phosphate = Fructose 1,6-bisphosphate (experimental data; R01068)
reaction R01068 (experimental data)
reaction R01070 (experimental data)
reaction R01829 (experimental data)
reaction R02568 (experimental data)

Pathways:
Biosynthesis of amino acids (map01230); Carbon metabolism (map01200); Fructose and mannose metabolism (map00051); glycolysis; Glycolysis / Gluconeogenesis (map00010); HIF-1 signaling pathway (map04066); Pentose phosphate pathway (map00030)

Gene Ontology:
Biological process: glycolysis; negative regulation of Arp2/3 complex-mediated actin nucleation; positive regulation of cell migration; protein homotetramerization
Cellular component: I band; M band
Molecular function: fructose-bisphosphate aldolase activity

References:
PMID 6687628, PMID 6546378, PMID 4417717, PMID 4812352, PMID 534504, PMID 1122142, PMID 4857186, PMID 5453, PMID 499203, PMID 18214967, PMID 8989320, PMID 10504235, PMID 11779856, PMID 18453690, PMID 20129922

Protein: Fructose-bisphosphate aldolase A (gene ALDOA, UniProt P00883, HMDBP13137); also called Muscle-type aldolase